Organism: Arabidopsis thaliana
Source: PlantGSEA

Genes (467):
PRR5, NAC019, ADH1, AT1G27200, UF3GT, ACS2, AT1G30700, AT5G38710, KUP6, CRK11, APK2A, PLL4, AT2G34810, SDR4, ASN1, CNI1, AT1G26390, ABCG31, CCOAMT, AGT3, AIG1, LRR XI-23, UGT87A2, STZ, ATSIK,
AT4G36010, AT1G28400, GSTU4, AT3G42570, KTI1, AT3G49210, AT4G33540, BT4, ABF1, AT2G39210, AT1G13340, AOX1D, NAC003, AT4G39140, AT4G33150, AT1G22570, PRX52, PMZ, ERD1, AAT1, ARCK1, PUB43, YLS9, PYD1, AGP2,
AT1G07040, HB-7, AT2G44500, DREB2A, AT2G30550, CAT1, AT5G25260, HAI1, DREB19, AAP1, AT1G03220, NAC047, PES1, AT1G75300, GLYI7, AGP10, NET1D, PSAT, BAM5, PUM5, UMAMIT33, XYL4, MSS1, ABCC5, NRT1.7,
NAC3, CAF1a, UGT85A1, POP2, AT1G09500, AT3G04010, AT5G35735, SAG21, MGL, AT1G10410, BGLU16, RD21B, ERF104, AT1G08230, DUR, CZF1, AT4G00700, AT5G17380, LTI30, ERF13, WNK4, GTR1, SIP2, AT3G50910, AT4G23050,
PIF3, BAM1, NAC6, AT3G05400, NRT1.8, CYP94B3, IP5PII, AT1G60740, DIC2, AT1G26410, BGAL4, GPAT1, AT2G45220, AT3G27210, AT4G20860, WRKY18, PFK3, DJ1A, NYC1, CHAT, AT5G61820, NAC053, CML23, AT3G62590, HAI2,
CYP710A1, GLN1.3, CBP60G, MYB73, ACX2, AT4G22870, CYP71A13, AR791, CML38, AT2G03850, TPS10, AT1G55760, WRKY11, GSTU3, AT3G10930, UBQ3, AT1G53100, AFP1, RAP2.6, AT1G16670, CYP71A12, SIAR1, RAP2.12, DGK1, IVD,
JAZ5, AT2G23450, NRAMP3, AT5G25770, PUB19, UPI, LAC7, RD26, AT3G22620, GH3.3, AT2G25730, CHI, AT4G20830, NBR1, RSH2, ZW9, ERD7, AT1G69610, ASP3, DFR, AT2G31945, PWD, PUB23, PKT3, NSP5,
RDUF1, AT4G38540, SBT3.3, PAP1, AT1G63720, AtS40-3, PYD4, TPPG, RAB18, UGT74E2, MKP1, KUP9, NAS3, AT3G55910, PAD3, AT4G32250, AT1G51890, CHX17, AT5G23240, PMAT1, PBL1, AT4G13790, AT2G38240, ORA47, ILL5,
OSM34, AT1G59740, DOX1, YSL1, YSL8, WES1, CYP704A2, GDH2, CHIA, AT4G13180, NDA2, ABCG1, AT1G15670, NATA1, AT1G11210, Rap2.6L, AT3G55310, MYB112, ChlAKR, ATCSLA15, AT2G42760, AT1G23040, PYK10, DXPS1, HIS1-3,
AT14A, AT3G08870, RD20, GID1B, AT2G41640, DIN11, WRKY6, SDH1-1, SAG13, ADPG1, PSKR1, ABCA7, AT2G04100, AT2G36770, ERF-1, AT4G14090, GUS3, AT5G35370, AT4G14160, GSTU11, PES2, WRKY75, LEA7, RAN1, AT5G15190,
AT1G03495, MYB90, AT1G14250, NUDT21, TBP1, AT4G12500, CSLD2, EPS1, SARD1, VSR7, CYP91A2, AT1G21400, AT5G40690, NAC046, DIN2, Tic20-IV, AT1G30720, AT5G57580, AT3G51330, LecRK-I.9, CYP76C2, APP1, HA2, RD2, PTR3,
AT5G50360, PGAZAT, UGT74F2, AT2G18090, EXT4, SBT3.5, VEP1, ChiC, AT4G15610, AT5G67630, HPT1, ACD1, AT5G22860, AT5G24260, ADC2, AT4G12280, AT1G66830, AT4G31240, UGT73B2, AT5G18130, ZF2, IBR3, BAP1, SCL13, AT5G44380,
AT2G31810, AT1G22930, GBF3, ACR7, BGLU46, CYP79B2, RGLG3, SWEET12, AT2G28400, SUS3, AT1G26380, LTI78, AT2G37870, GTR2, KCS2, RD21A, APG7, AT1G60730, CBF2, EDA39, BGLU10, AT1G27300, DREB1A, GLYI4, AT5G02480,
BCAT-2, DFL1, AO1, ABCG40, AT3G58570, BGLU45, MTM2, EDA9, ATBFRUCT1, TRE1, AT4G22470, GA2OX6, ALDH2B7, GSTU10, PGDH, AT4G21580, IGMT5, AT3G59930, AT5G57910, CSY3, AT5G53820, AT5G55180, AT1G26420, JAL23, MYB2,
CYP81D5, ACS6, AT1G10585, ELI3-2, CYP89A9, JRG21, S6K2, CSLG2, ABI1, PUT2, JAZ1, AT5G65300, MES5, POD1, EXO70F1, ANNAT3, COBL8, DELTA-OAT, PAL1, AT1G08940, ABCG34, HAE, SERAT2;1, ALDH6B2, TT4,
AGO7, COR47, WRKY26, AT2G25625, UXS5, CHX16, CAX7, AT5G39520, AT5G50760, AT2G41380, PELPK1, CYP71B6, AT4G16260, AT1G65690, PDC2, TSPO, AT2G17500, AT3G13672, ABI2, 4CL5, CYP81G1, AT3G25610, ILR1, PPH, NAC102,
YLS7, SUS1, DA1, AT4G01870, AT1G21680, MHX, UCP5, AT5G64120, SWEET4, AT1G21670, AT1G72900, MLO12, UGT76E11, AIR3, AT1G68620, SS2, FRA8, LOX3, SYP122, AT4G23680, PRXCB, SRG1, AT1G75170, AT5G05600, RHL41,
AT2G02870, AGP1, MBP1, GPT2, TAG1, ZAT6, PHT1;4, GLP5, ERD10, FRK1, AT2G30020, AT3G51440, CAD1, AT3G02480, EXL4, NRT1.5, AT5G57655, RIPK, DMP1, AT4G39670, AT2G37750, AT1G02470, ALDH7B4, AT1G05340, AT1G66500,
MYB74, RLP30, XGD1, GPAT5, AT1G26930, PMT5, AT4G39270, AT3G10320, AMY1, UMAMIT29, ASA1, UGT76E12, AtCDC48B, CYP81D8, TH8, RGS1, ST2A

Set: ZHANG_PST-DC3000-GH3.5-1D/WT_UP
Up-regulated genes in Pst DC3000 (avrRpt2)-infected gh3.5-1D versus wild-type plants (Table S3 PubmedID:17704230)
Collection: Literature
